Left side:
- a 1-O-alkyl-2-acetyl-sn-glycerol [1-alkyl-2-acetyl-sn-glycerol]: CHEBI:16291; formula C5H9O4R, charge 0; SMILES *OC[C@H](CO)OC(C)=O
- a 1,2-diacyl-sn-glycero-3-phosphocholine [1,2-diacyl-sn-glycero-3-phosphocholine]: CHEBI:57643; formula C10H18NO8PR2, charge 0; SMILES [1*]C(=O)OC[C@H](COP(=O)([O-])OCC[N+](C)(C)C)OC([2*])=O
Right side:
- a 1-O-alkyl-2-acetyl-3-acyl-sn-glycerol [1-alkyl-2-acetyl-3-acyl-sn-glycerol]: CHEBI:17473; formula C6H8O5R2, charge 0; SMILES *OC[C@H](COC(*)=O)OC(C)=O
- a 1-acyl-sn-glycero-3-phosphocholine [1-O-acyl-sn-glycero-3-phosphocholine]: CHEBI:58168; formula C9H19NO7PR, charge 0; SMILES [1*]C(=O)OC[C@@H](O)COP(=O)([O-])OCC[N+](C)(C)C
Reaction SMILES (left to right): *OC[C@H](CO)OC(C)=O.[1*]C(=O)OC[C@]([H])(COP(=O)([O-])OCC[N+](C)(C)C)OC([2*])=O>>*OC[C@H](COC(*)=O)OC(C)=O.[1*]C(=O)OC[C@@H](O)COP(=O)([O-])OCC[N+](C)(C)C
Status: preliminary, chemically balanced.

Literature: PMID:16837646, PMID:17626977

These participants make up RHEA:78027: a 1-O-alkyl-2-acetyl-sn-glycerol + a 1,2-diacyl-sn-glycero-3-phosphocholine = a 1-O-alkyl-2-acetyl-3-acyl-sn-glycerol + a 1-acyl-sn-glycero-3-phosphocholine
Specific form of: a 1-O-alkyl-2-acetyl-sn-glycerol + a 1,2-diacyl-sn-glycero-3-phosphocholine = a 1-O-alkyl-2-acetyl-3-acyl-sn-glycerol + a monoacyl-sn-glycero-3-phosphocholine (RHEA:44460); 1-O-alkyl-2-acetylglycerol + a 1,2-diacyl-sn-glycero-3-phosphocholine = 1-O-alkyl-2-acetyl-3-acylglycerol + a 1-acyl-sn-glycero-3-phosphocholine (RHEA:78051)
